Organism: Homo sapiens
Modification: phosphorylation

Substrates and sites (the sources may list a subunit or partner of the modifying enzyme):
1. BMX: Tyr216 [HPRD, KEA, PhosphoNetworks, PhosphoSite, SIGNOR, phosphoELM; PMID 12573241]; Tyr224 [HPRD, KEA, PhosphoNetworks, SIGNOR, phosphoELM; PMID 12573241]
2. [this protein]: Tyr223 [HPRD, KEA, PhosphoSite, REACH, RLIMS-P, phosphoELM; PMID 11598012, 12445832, 12573241, 16497976, 8629002, 8630736, 10051622, 11231015, 15007095, 18596081, 21752263, 23170196, 23493945, 23958373, 24556163, 25638286, 25944695, 26068951, 26784025, 27282255, 27590878, 27602755, 27776353, 28315597, 31915195, 9391111]; Tyr551 [HPRD, KEA, PhosphoSite, REACH, RLIMS-P, SIGNOR, phosphoELM; PMID 11226282, 11598012, 8629002, 8630736, 17264076, 7565679, 9660966, 9730885]
3. CD19: Tyr500 [HPRD, KEA; PMID 10201980, 10933394, 9190913]; Tyr531 [HPRD, KEA; PMID 10933394, 16497976, 10201980, 9190913]; Tyr532 [HPRD, PhosphoSite, phosphoELM]
4. DAPP1: Tyr139 [HPRD, KEA, PhosphoSite, SIGNOR, phosphoELM; PMID 10880360, 17389395, 19901323, 11524430]
5. DDX41: Tyr414 [PhosphoSite, REACH, SIGNOR, Sparser; PMID 25704810, 28625530, 28744851]
6. GTF2I: Tyr248 [HPRD, KEA, PhosphoSite, RLIMS-P, SIGNOR, dbPTM, phosphoELM; PMID 11313464, 11373296, 11934902, 9012831, 9837922, 16738337]; Tyr357 [HPRD, KEA, PhosphoSite; PMID 11373296]; Tyr377 [HPRD, KEA; PMID 11373296]; Tyr378 [HPRD, KEA; PMID 11373296]; Tyr398 [HPRD, KEA, PhosphoSite, RLIMS-P, SIGNOR, dbPTM, phosphoELM; PMID 11373296]; Tyr462 [HPRD, KEA, PhosphoSite; PMID 11373296, 20068231]; Tyr482 [HPRD, KEA; PMID 11373296, 20068231]; Tyr483 [HPRD, KEA; PMID 11373296, 20068231]; Tyr503 [HPRD, KEA, PhosphoSite, SIGNOR, dbPTM, phosphoELM; PMID 11373296, 20068231]
7. IKZF1: Ser214 [PhosphoSite, REACH, RLIMS-P, SIGNOR, Sparser; PMID 23977012]; Ser215 [PhosphoSite, REACH, SIGNOR, Sparser; PMID 23977012]
8. ITK: Tyr180 [HPRD, KEA, PhosphoNetworks, PhosphoSite, SIGNOR, phosphoELM; PMID 12573241]
9. NFKBIA: Tyr289 [PhosphoSite, REACH; PMID 30887112]; Tyr305 [PhosphoNetworks, PhosphoSite, REACH; PMID 30887112]
10. PLCG2: Tyr753 [HPRD, KEA, PhosphoNetworks, PhosphoSite, REACH, RLIMS-P, SIGNOR, Sparser, dbPTM, phosphoELM; PMID 11507089, 11606584, 12181444, 15144186, 16227088, 18300055, 29455639, 33122850, 19690332]; Tyr759 [HPRD, KEA, PhosphoSite, REACH, SIGNOR, Sparser, dbPTM, phosphoELM; PMID 12181444, 16497976, 19901323, 7682059, 11507089, 11606584, 14656219, 17290227, 12235209, 16227088, 18300055, 29455639, 30237801, 33122850, 19690332]; Tyr1197 [HPRD, KEA, PhosphoSite, SIGNOR, phosphoELM; PMID 11507089, 15184383]; Tyr1217 [HPRD, KEA, PhosphoNetworks, PhosphoSite, REACH, SIGNOR, Sparser, phosphoELM; PMID 11507089, 16497976, 19901323, 15184383, 21074890, 17239630]
11. STAT5A: Tyr694 [HPRD, KEA, PhosphoSite, SIGNOR, phosphoELM; PMID 11413148, 16497976, 17016520, 17389395, 7925280, 8617237, 11641791, 17081983]
12. TEC: Tyr206 [HPRD, KEA, PhosphoSite, SIGNOR, phosphoELM; PMID 12573241]
13. TIRAP: Tyr86 [PhosphoSite, REACH, RLIMS-P; PMID 24840642, 34305934]; Tyr106 [PhosphoSite, REACH, RLIMS-P; PMID 24840642, 34305934]; Tyr187 [PhosphoSite]
14. TP53: Ser15 [PhosphoSite]
15. WAS: Tyr291 [HPRD, KEA, PhosphoNetworks, PhosphoSite, Reactome, SIGNOR, Sparser, phosphoELM; PMID 10068673, 12235133, 12769846, 16497976, 18088087, 19901323, 9742969, 12769847, 15592455, 14707117]
16. WIPF1: Tyr468 [SIGNOR, Sparser; PMID 25413351]

Enzyme: BTK
Protein name: Tyrosine-protein kinase BTK